Organism: Enterococcus faecium DO
Source: RegPrecise 3
Regulator type: Transcription factor
Regulation mode: activator
Size: 4 genes in 1 operons
Method: comparative genomics reconstruction; positions are relative to the first gene's start codon

Regulated operons:
Operon rhaB-rhaA-rhaD-rhaM
  Site: CAAGATAATGCAATTATATACCAAAATAGT at -133 (score 8.2)
  rhaB (EfaeDRAFT_1346): Rhamnulokinase (EC 2.7.1.5)
  rhaA (EfaeDRAFT_1345): L-rhamnose isomerase (EC 5.3.1.14)
  rhaD (EfaeDRAFT_1344): Rhamnulose-1-phosphate aldolase (EC 4.1.2.19)
  rhaM (EfaeDRAFT_1343): L-rhamnose mutarotase

Regulon: RhaR regulon
Biological process: Rhamnose utilization
Effector: Rhamnose
Regulator family: AraC
Regulator locus tag: EfaeDRAFT_1347
Regulog: RhaR - Enterococcaceae
